Relations of Homo sapiens LINC01446 in Comparative Toxicogenomics Database, through Pathway Commons
Pathway Commons computed the links between genes from records about chemicals. Many just mean that two genes share a chemical or a treatment in the cited papers.

LINC01446 has its state changed by AQP7 [PMID 11972053, 32406909]; AQP9 [PMID 11972053, 19341753, 32406909]; AS3MT [PMID 28537708, 32406909]; CTSL [PMID 23968587, 32406909]; GSTO1 [PMID 16930657, 32406909]; PNP [PMID 12928150, 19248796, 32406909]; SLCO1B1 [PMID 16479312, 32406909].
LINC01446 is affected by 4,4'-sulfonyldiphenol [PMID 31601247]; arsenite(3-) [PMID 32406909].
LINC01446 is in a complex with G3BP1.